Category: Trace amine/Tyramine, beta-phenylethylamine, tryptamine, and octopamine
Organism: Homo sapiens
Source: HPMR, subsubclass

Members (6):
- TAAR2, TAAR3P, TAAR5, TAAR6, TAAR8, TAAR9